SMG1 (Homo sapiens): relations recorded in Comparative Toxicogenomics Database
Pathway Commons computed the links between genes from records about chemicals. Many just mean that two genes share a chemical or a treatment in the cited papers.

SMG1 changes the state of CASP3 [PMID 21418860]; PTK2 [PMID 21418860].
SMG1 has its expression controlled by INS [PMID 28628672]; PPARA [PMID 19710929].
SMG1 has its state changed by AQP7 [PMID 11972053, 32406909]; AQP9 [PMID 11972053, 19341753, 32406909]; AS3MT [PMID 28537708, 32406909]; CTSL [PMID 23968587, 32406909]; GSTO1 [PMID 16930657, 32406909]; PNP [PMID 12928150, 19248796, 32406909]; SLCO1B1 [PMID 16479312, 32406909].
SMG1 is affected by 17beta-estradiol [PMID 16705744, 23019147, 32145629]; 3-isobutyl-1-methyl-7H-xanthine [PMID 28628672]; 4,4'-sulfonyldiphenol [PMID 28628672]; 4-(N-nitrosomethylamino)-1-(3-pyridyl)butan-1-one [PMID 19038236]; FR900359 [PMID 37730182]; Lactic Acid [PMID 30851411]; aflatoxin B1 [PMID 27153756]; arsenite(3-) [PMID 32406909]; benzo[a]pyrene [PMID 21632981, 27901495]; benzo[a]pyrene diol epoxide I [PMID 19150397]; bisphenol A [PMID 28628672]; bisphenol F [PMID 28628672]; cadmium atom [PMID 35301059]; caffeine [PMID 35688186]; cisplatin [PMID 27594783]; cobalt dichloride [PMID 19320972]; copper(II) sulfate [PMID 19549813]; coumarin [PMID 35688186]; cyclosporin A [PMID 20106945, 22147139]; dexamethasone [PMID 28628672]; genistein [PMID 16705744, 23019147]; hexadecanoic acid [PMID 28073184]; indometacin [PMID 28628672]; methylmercury chloride [PMID 23103053, 26272509]; paracetamol [PMID 29067470, 33387578].
SMG1 is affected by perfluorooctane-1-sulfonic acid [PMID 27153767, 37528559]; pirinixic acid [PMID 19710929]; quercetin [PMID 21632981]; silicon dioxide [PMID 25895662]; sodium arsenite [PMID 28595984, 30528433]; testosterone enanthate [PMID 17440010]; trichostatin A [PMID 28542535]; valproic acid [PMID 28001369].
SMG1 is in a complex with G3BP1.